Signalling family: Semaphorins
Organism: Homo sapiens
Source: Raredon 2019

Ligand -> receptor pairs (+ joins subunits):
- SEMA3A -> NRP1
- SEMA3A -> PLXNA1
- SEMA3A -> PLXNA2
- SEMA3A -> PLXNA4
- SEMA3B -> NRP1
- SEMA3C -> NRP2
- SEMA3E -> PLXND1
- SEMA3F -> NRP2
- SEMA6D -> KDR
- SEMA6D -> PLXNA1
- SEMA4D -> PLXNB2

Ligand-side genes: SEMA3A (Semaphorin-3A); SEMA3B (Semaphorin-3B); SEMA3C (Semaphorin-3C); SEMA3E (Semaphorin-3E); SEMA3F (Semaphorin-3F); SEMA4D (Semaphorin-4D); SEMA6D (Semaphorin-6D)
Receptor genes: KDR (Vascular endothelial growth factor receptor 2); NRP1 (Neuropilin-1); NRP2 (Neuropilin-2); PLXNA1 (Plexin-A1); PLXNA2 (Plexin-A2); PLXNA4 (Plexin-A4); PLXNB2 (Plexin-B2); PLXND1 (Plexin-D1)